Data on one enzyme class from the literature (BRENDA) (part 5 of 6)

Temperature optimum:
- 20 °C; Vibrio splendidus [Badur 2015]
- 25 °C; Vibrio splendidus [Badur 2015]
- 25 °C (assay at); Klebsiella aerogenes, Flavobacterium sp. [Boyd 1977, Hisano 1994]
- 3.5 °C; Pseudomonas fluorescens [Li 2011a]
- 30 °C; Enterobacter cloacae, Pseudoalteromonas elyakovii, Agarivorans sp., Zobellia galactanivorans, Vibrio sp. W13 [Nibu 1995, Wong 2000, Coulson-Thomas 2008, Thomas 2013, Zhu 2015]
- 30 °C (assay at); Alteromonas sp., Zobellia galactanivorans, Saccharophagus degradans [Iwamoto 2001, Thomas 2013, Park 2014]
- 30 °C (extracellular enzyme); Enterobacter cloacae [Wong 2000]
- 35 °C; Haliotis discus hannai, Aspergillus oryzae [Inoue 2011, Singh 2011]
- 37 °C; Bacillus sp. (in: Bacteria) [Nakagawa 1998]
- 37 °C (intracellular); Klebsiella aerogenes [Lange 1989]
- 38 °C; Vibrio sp. [Wang 2013]
- 40 °C; Sphingobacterium multivorum, Pseudoalteromonas atlantica, Gracilibacillus sp., Saccharophagus degradans, Stenotrophomonas maltophilia, Saccharophagus sp. Myt-1, Flammeovirga sp. MY04, Vibrio sp. NJ-04, Wenyingzhuangia fucanilytica, Flammeovirga sp. NJ-04 [Takeuchi 1997, Wong 2000, Matsushima 2010, Tang 2011, Kim 2012a, Lee 2012, Sakatoku 2013, Han 2016, Zhu 2018a, Pei 2019, Zhu 2019]
- 40 °C (intracellular enzyme); Enterobacter cloacae [Wong 2000]
- 45 °C; Vibrio sp., uncultured bacterium, Flavobacterium sp., Cobetia sp. NAP1, Shewanella sp. YH1, Microbulbifer sp. ALW1 [Wong 2000, Sim 2012, Huang 2013, Yagi 2016, Yagi 2018, Zhu 2016]
- 50; Flammeovirga sp. NJ-04 [Zhu 2017]
- 50 °C; Klebsiella pneumoniae, Sphingomonas sp., Pseudoalteromonas sp., Isoptericola halotolerans, Flammeovirga sp. MY04, Persicobacter sp. CCB-QB2 [Wong 2000, Park 2012, Li 2011c, Dou 2013, Cheng 2017, Sim 2017]
- 50 °C (recombinant enzyme); Saccharophagus degradans [Kim 2012b]
- 55 °C; Corynebacterium sp., Isoptericola halotolerans [Matsubara 1998a, Wong 2000, Zhu 2018b]

Temperature range:
- 15-45 °C (30% of maximal activity at 15°C and 45°C); Saccharophagus sp. Myt-1 [Sakatoku 2013]
- 20 °C (50% of maximum activity); Pseudoalteromonas atlantica [Matsushima 2010]
- 20-45 °C (more than 70% activity between 20 and 35°C); Flammeovirga sp. NJ-04 [Zhu 2019]
- 20-70 °C (40% of maximal activity at 20°C and 70°C, profile overview); Flavobacterium sp. [Huang 2013]
- 20-70 °C (activity range, profile overview); Saccharophagus degradans [Kim 2012b]
- 20-70 °C (activity range, recombinant enzyme); Saccharophagus degradans [Kim 2012a]
- 25 °C (isoform C, 54% of maximum activity); Pseudomonas fluorescens [Li 2011a]
- 25-40 °C (isoforms A, B, more than 60% of maximum activity); Pseudomonas fluorescens [Li 2011a]
- 25-40 °C (more than 80% of maximum activity); Aspergillus oryzae [Singh 2011]
- 25-60 °C (activity range, profile overview); Isoptericola halotolerans [Dou 2013]
- 30 °C (30% of maximum activity); Persicobacter sp. CCB-QB2 [Sim 2017]
- 30-50 °C (at least 35% of maximum activity); Microbulbifer sp. ALW1 [Zhu 2016]
- 30.55 °C (more than 70% of maximum activity within); uncultured bacterium [Sim 2012]
- 40-55 °C; Lambis sp. AAB-2014 [SilChenko 2013]
- 50 °C (30% of maximum activity); Pseudoalteromonas atlantica [Matsushima 2010]

pI:
- 3.8; Alteromonas sp. [Iwamoto 2001]
- 4 (isoform A, isoelectric focusing); Pseudomonas fluorescens [Li 2011a]
- 4.1 (calculated from sequence); Flammeovirga sp. MY04 [Han 2016]
- 4.2 (calculated from sequence); Flammeovirga sp. MY04 [Cheng 2017]
- 4.3-4.4; Vibrio harveyi [Wong 2000]
- 4.4 (isoform B, isoelectric focusing); Pseudomonas fluorescens [Li 2011a]
- 4.5; Sargassum sp. [Wong 2000]
- 4.6 (isoform C, isoelectric focusing); Pseudomonas fluorescens [Li 2011a]
- 4.7 (calculated); Vibrio sp. [Uchimura 2010]
- 4.7-4.8; Pseudoalteromonas elyakovii [Wong 2000]
- 4.9; Vibrio sp. W13 [Zhu 2015]
- 4.9 (calculated); Vibrio sp. [Uchimura 2010]
- 5 (calculated from sequence); Vibrio sp. W13 [Yu 2018]
- 5 (calculated from sequence, mature protein); Cobetia sp. NAP1 [Yagi 2016]
- 6 (calculated from sequence); Shewanella sp. YH1 [Yagi 2018]
- 6.6 (sequence calculation); Saccharophagus sp. Myt-1 [Sakatoku 2013]
- 7.2 (calculated); Vibrio sp. [Uchimura 2010]
- 7.3-7.4; Corynebacterium sp. [Matsubara 1998a, Wong 2000]
- 8.5 (recombinant enzyme without signal peptide, calculated); Pseudomonas sp. [Kam 2011]
- 8.6 (recombinant enzyme with signal peptide, calculated); Pseudomonas sp. [Kam 2011]
- 8.7; Sphingobacterium multivorum [Takeuchi 1997]
- 8.9; Enterobacter cloacae [Nibu 1995, Wong 2000]

pH stability:
- 4 (24 h, 20% residual activity); Flavobacterium sp. [Huang 2013]
- 4-10 (purified recombinant His-tagged enzyme, 45°C, the enzyme retains over 60% activity after 24 h incubation at pH 5.0-10.0, but loses about 80% activity at pH 4.0 after 24 h); Flavobacterium sp. [Huang 2013]
- 4-10 (purified recombinant enzyme, 25°C, 24 h, over 70% activity remaining); Saccharophagus sp. Myt-1 [Sakatoku 2013]
- 4-10 (stable); Corynebacterium sp. [Matsubara 1998a]
- 5 (relatively stable in alkaline pH and unstable in a range outside acidic pH 5.0); Bacillus sp. (in: Bacteria) [Nakagawa 1998]
- 5-11 (stable); Alteromonas sp. [Iwamoto 2001]
- 5-7 (isoform C); Pseudomonas fluorescens [Li 2011a]
- 5-8 (2 h, at least 80% residual activity); Flammeovirga sp. MY04 [Cheng 2017]
- 5-8 (2 h, more than 80% residual activity); Flammeovirga sp. MY04 [Han 2016]
- 5-9 (isoforms A and B); Pseudomonas fluorescens [Li 2011a]
- 5.5-8.5 (12 h, more than 60% residual activity); Isoptericola halotolerans [Dou 2013]
- 5.5-8.5 (purified enzyme, 12 h, over 60% activity within this pH range remains pH 5.5 to 8.5, mostly stable at pH 7.5, half inactivation at pH 9.5); Isoptericola halotolerans [Dou 2013]
- 5.5-9 (24 h, more than 60% resiudal activity); Isoptericola halotolerans [Zhu 2018b]
- 6 9 24 h, more than 50% residual activity; Flammeovirga sp. NJ-04 [Zhu 2017]
- 6-10 (stable); Enterobacter cloacae [Nibu 1995]
- 6-7.5 (sharp drop of activity below pH 6.0 and above pH 7.5); Klebsiella aerogenes [Lange 1989]
- 6-9; Vibrio sp. [Wang 2013]
- 6-9 (A1m is quite stable in incubation at 30°C for 1 h between pH 6 and 9); Agarivorans sp. [Coulson-Thomas 2008]
- 6-9 (purified native enzyme, 40°C, stable within this pH range); Vibrio sp. [Wang 2013]
- 6-9 (the enzyme retains more than 80% activity after being incubated at a broad pH range of pH 6.0-9.0 for 24 h); Flammeovirga sp. NJ-04 [Zhu 2019]
- 6.5-8.5 (stable); Pseudomonas sp. [Miyazaki 2001]
- 8 (most stable at pH 8.0); Pseudoalteromonas sp. [Li 2011c]
- 8-9 (the purified recombinant His-tagged enzyme exhibits stable and high activity at pH between 8.0 and 9.0); Stenotrophomonas maltophilia [Lee 2012]
- 8.5-10 (purified recombinant enzyme, 25°C, 24 h, over 90% activity remaining); Saccharophagus sp. Myt-1 [Sakatoku 2013]

Thermal stability:
- intracellular enzyme shows a weak residual activity of 9%; Klebsiella aerogenes [Lange 1989]
- 100 °C (incubation for 15 min causes complete loss of activity, activity diminishes with increasing incubation temperatures below 100 °C, addition of hen egg-white lysozyme decreased its thermal activity dramatically); Pseudomonas sp. [Miyazaki 2001]
- 25 °C (24 h, 86% residual activity); Wenyingzhuangia fucanilytica [Pei 2019]
- 25-35 °C (purified recombinant enzyme, pH 9.0, completely stable at 25°C for 24 h and at 35°C for 1 h, but loss of 60% activity after 24 h at 35°C); Saccharophagus sp. Myt-1 [Sakatoku 2013]
- 30 °C (stable at temperatures up to 30 °C); Sphingobacterium multivorum [Takeuchi 1997]
- 30-50 °C (enzyme is rapidly inactivated upon incubation at 30-50°C for 15 min); Agarivorans sp. [Coulson-Thomas 2008]
- 35 °C (24 h, 76% residual activity); Wenyingzhuangia fucanilytica [Pei 2019]
- 35 °C (30 min, isoform B 59% residual activity, isoform C 55% residual activity); Pseudomonas fluorescens [Li 2011a]
- 40 °C (2 h, more than 80% residual activity); Flammeovirga sp. MY04 [Han 2016]
- 40 °C (24 h, at least 60% residual activity); Flammeovirga sp. MY04 [Cheng 2017]
- 40 °C (30 min, 80% residual activity); Isoptericola halotolerans [Zhu 2018b]
- 40 °C (30 min, about 60% residual activity); Vibrio sp. W13 [Zhu 2015]
- 40 °C (half-life 41 min); Pseudoalteromonas sp. [Li 2011c]
- 40 °C (isoform A, 30 min, 70% residual activity); Pseudomonas fluorescens [Li 2011a]
- 40 °C (purified enzyme, loss of 40% activity after 180 min); Isoptericola halotolerans [Dou 2013]
- 40 °C (purified recombinant His-tagged enzyme, 20 min, stable up to, significant loss of activity above); Stenotrophomonas maltophilia [Lee 2012]
- 40 °C (stable below); Isoptericola halotolerans [Dou 2013]
- 40 °C (stable for at least 30 min); Pseudomonas sp. [Kam 2011]
- 40 °C (the enzyme possesses approximately 80% activity after incubation at 40°C for 30 min and is gradually inactivated as temperature increases); Flammeovirga sp. NJ-04 [Zhu 2019]
- 45 °C (1 h, 68% residual activity); Microbulbifer sp. ALW1 [Zhu 2016]
- 45 °C (purified recombinant His-tagged enzyme, pH 8.5, 1 h, stable up to); Flavobacterium sp. [Huang 2013]
- 45 °C (stable below); Flavobacterium sp. [Huang 2013]
- 50 °C (30 min, 50% residual activity); Haliotis discus hannai [Inoue 2011]
- 50 °C (half-life 20 min); Pseudoalteromonas sp. [Li 2011c]
- 50 °C (purified enzyme, inactivation after 120 min); Isoptericola halotolerans [Dou 2013]
- 50 °C (purified recombinant His-tagged enzyme, pH 8.5, 1 h, inactivation); Flavobacterium sp. [Huang 2013]
- 50 °C (stable up to); Sphingomonas sp. A1 [Manns 2016]
- 55 °C (intracellular enzyme shows a weak residual activity of 9%); Klebsiella aerogenes [Lange 1989]
- 60 °C (50% of the activity remains after treatment at this temperature for 30 min); Bacillus sp. (in: Bacteria) [Nakagawa 1998]
- 60 °C (no activity is measured after treatment at this temperature, activity decreases with increasing temperature); Enterobacter cloacae [Nibu 1995]
- 60 °C (purified enzyme, inactivation after 90 min); Isoptericola halotolerans [Dou 2013]
- 63 °C (half-life 20 min); Lambis sp. AAB-2014 [SilChenko 2013]
- 70 °C (1 h, about 80% residual activity); Cobetia sp. NAP1 [Yagi 2016]
- 80 °C (15 min, about 30% residual activity); Cobetia sp. NAP1 [Yagi 2016]
- 90 °C (10 min, 40% residual activity); Vibrio sp. [Wang 2013]
- 90 °C (purified native enzyme, 10 min, pH 7.0, 40% activity remains); Vibrio sp. [Wang 2013]

Stability:
- activity of AlgMytC is stable in the presence of various detergents; Saccharophagus sp. Myt-1 [Sakatoku 2013]
- more labile to heat treatment in Tris-HCl buffer, pH 7.0 than in phosphate buffer with similar pH; Alteromonas sp. [Iwamoto 2001]
- stable to freeze-drying, retains activity for several months in this form; Klebsiella aerogenes [Boyd 1977]
- unstable to heating, shows low activity when mantained in 50 mM Tris-HCl buffer; Enterobacter cloacae [Nibu 1995]

Storage:
- -80°C, presence of 10% glycerol, stable for several months; Pseudomonas aeruginosa [Farrell 2012]
- 4°C, stable for 2 weeks; Pseudomonas aeruginosa [Farrell 2012]
- cell-free extract at -20 °C; Klebsiella pneumoniae [Ostgaard 1993]

Crystal structure:
- crystal structures of native protein and its inactive mutant H531A in complex with alginate trisaccharide, at 2.10 and 2.99 A resolutions with final R-factors of 18.3 and 19.9%, respectively. The enzyme is comprised of an alpha/alpha-barrel plus anti-parallel beta-sheet as a basic scaffold. His311 and Tyr365 are the catalytic base and acid, respectively. A short alpha-helix in the central alpha/alpha-barrel domain and a conformational change at the interface between the central and C-terminal domains are essential for the exolytic mode of action; Agrobacterium tumefaciens [Ochiai 2010]
- hanging-drop vapour-diffusion, A1-II structure at 2.2 A resolution, A1-II' structure at 1.0 A resolution; Sphingomonas sp. [Yamasaki 2005]
- hanging-drop vapour-diffusion, structure at 1.2 A resolution; Corynebacterium sp. [Osawa 2005]
- homology modeling of structure. Residues Asn198, His199, Arg246, and Tyr253 are conserved for the catalytic active site; Pseudomonas sp. [Kam 2011]
- purified recombinant catalytic domain of AlyA1PL7, hanging drop vapor diffusion method, 0.002 ml of 11.3 mg/ml protein solution with 0.1 mg/ml oligoguluronate, are mixed with 0.001 ml of reservoir solution containing 0.2 M KSCN and 28% PEG-MME 2000, and equilibration against 0.5 ml reservoir solution, 21°C, screening and method optimization, X-ray diffraction structure determination and analysis at 1.43 A resolution; Zobellia galactanivorans [Thomas 2013]
- purified recombinant full-length dimeric AlyA5, hanging drop vapor diffusion method, 0.002 ml of 7.7 mg/ml protein solution with 0.1 mg/ml oligoglucuronate, are mixed with 0.001 ml of reservoir solution containing PEG 3350 and 0.2 M sodium/potassium tartrate, and equilibration against 02 ml reservoir solution, 21°C, screening and method optimization, X-ray diffraction structure determination and analysis at 1.75 A resolution; Zobellia galactanivorans [Thomas 2013]
- purified recombinant soluble His-tagged wild-type and selenomethionine-labeled enzyme, and two mutant enzymes H202L and Y258A, and Y258A DELTAMMG variant, free or in complex with an alginate trisaccharide, hanging drop vapour diffusion method, mixing of 15 mg/ml protein in in 20 mM HEPES, pH 7.5, 100 mM KCl, with 0.1 M Tris, pH 8.0, 5% 2-methyl-2,4-pentanediol, 10% PEG 6000, 3 days, 16°C, X-ray diffraction structure determination and analysis at 1.85 A, 1.7 A, 2.45 A, and 1.9 A resolution, respectively; Saccharophagus degradans [Park 2014]

Cloning:
- baculoviral expression system; Haliotis discus hannai [Inoue 2011]
- DNA and amino acid sequence determination and analysis, expression of His-tagged enzyme in Escherichia coli strain BL21(DE3); Stenotrophomonas maltophilia [Lee 2012]
- DNA and amino acid sequence determination and analysis, phylogenetic analysis; Isoptericola halotolerans [Dou 2013]
- expressed in Escherichia coli; Agarivorans sp. [Coulson-Thomas 2008]
- expressed in Escherichia coli BL21(DE3) cells; Flammeovirga sp. NJ-04 [Zhu 2019]
- expression in Escherichia coli; Sphingomonas sp., Agrobacterium tumefaciens, Vibrio sp., Pseudomonas aeruginosa, Flavobacterium sp., Vibrio splendidus, Flammeovirga sp. MY04, Vibrio sp. NJ-04, Vibrio sp. W13, Shewanella sp. YH1, Wenyingzhuangia fucanilytica, Sphingomonas sp. A1, Flavobacterium sp. S20 [Yamasaki 2005, Ochiai 2010, Uchimura 2010, Park 2012, Farrell 2012, Huang 2013, Badur 2015, Han 2016, Zhu 2018a, Zhu 2015, Yagi 2018, Pei 2019, Manns 2016]
- expression in Escheriochia coli; Vibrio sp. W13 [Yu 2018]
- gene alg17C, expression in Escherichia coli strain BL21(DE3); Saccharophagus degradans [Kim 2012a]
- gene alg2A, DNA and amino acid sequence determination and analysis, sequence comparisons and phylogenetic tree, expression of His-tagged enzyme in Escherichia coli strain BL21(DE3); Flavobacterium sp. [Huang 2013]
- gene alg7D, overexpression of soluble His-tagged enzyme lacking the signal peptide in Escherichia coli strain BL21(DE3); Saccharophagus degradans [Kim 2012b]
- gene algMytC, DNA and amino acid sequence determination and analysis, sequence comparisons, recombinant expression of N-terminally His-tagged enzyme in Escherichia coli strain BL21(DE3) partly in inclusion bodies; Saccharophagus sp. Myt-1 [Sakatoku 2013]
- phylogenetic analysis, recombinant expression of His-tagged AlyA1PL7 in Escherichia coli strain BL21(DE3); Zobellia galactanivorans [Thomas 2013]
- phylogenetic analysis, recombinant expression of His-tagged AlyA5 in Escherichia coli strain BL21(DE3); Zobellia galactanivorans [Thomas 2013]
- subcloning of His-tagged wild-type and mutant enzymes in Escherichia coli strain DH5-alpha, expression in Escherichia coli strain BL21(DE3) Rosetta, the enzymes are secreted from periplasmic space; Saccharophagus degradans [Park 2014]

Purification:
- ammonium sulfate precipitation, cation exchange chromatography and gel filtration; Enterobacter cloacae [Nibu 1995]
- ammonium sulfate precipitation, gel filtration and anion-exchange chromatography; Bacillus sp. (in: Bacteria) [Nakagawa 1998]
- anion exchange chromatography, and Sephadex G-100 chromatography; Alteromonas sp. [Iwamoto 2001]
- cation exchange chromatography, chromatofocusing and gel filtration; Sphingobacterium multivorum [Takeuchi 1997]
- native and recombinant protein; Shewanella sp. YH1 [Yagi 2018]
- native enzyme 1.75fold by ammonium sulfate fractionation and anion exchange chromatography; Isoptericola halotolerans [Dou 2013]
- native extracellular enzyme 23.6fold from cell culture supernatant; Vibrio sp. [Wang 2013]
- Ni-NTA Sepharose column chromatography; Flammeovirga sp. NJ-04 [Zhu 2019]
- partial, ammonium sulfate precipitation and ion-exchange chromatography; Klebsiella aerogenes [Boyd 1977, Lange 1989]
- purification by centrifugation, ammonium sulfate fractionation, anion-exchange chromatography and size exclusion chromatography; Microbulbifer sp. ALW1 [Zhu 2016]
- purification from culture liquid; Vibrio sp. [Wang 2013]
- purification leads to a mixture of three monomeric alginate lyases with molecular masses of 60.25, 36, and 23 kDa; Pseudomonas sp. [Li 2011b]
- recombinant Alg17C from Escherichia coli strain BL21(DE3); Saccharophagus degradans [Kim 2012a]
- recombinant enzyme purified on Ni-NTA sepharose; Flammeovirga sp. NJ-04 [Zhu 2017]
- recombinant His-tagged enzyme 5.74fold from Escherichia coli strain BL21(DE3) by nickel affinity chromatography; Flavobacterium sp. [Huang 2013]
- recombinant His-tagged enzyme by nickel affinity chromatography from Escherichia coli strain BL21(DE3); Stenotrophomonas maltophilia [Lee 2012]
- recombinant His-tagged enzyme from Escherichia coli strain BL21(DE3) by nickel affinity chromatography and gel filtration to homogeneity; Zobellia galactanivorans [Thomas 2013]
- recombinant His-tagged enzyme lacking the signal peptide from Escherichia coli strain BL21(DE3) by nickel affinity chromatography and ultrafiltration; Saccharophagus degradans [Kim 2012b]
- recombinant protein; Sphingomonas sp., Vibrio splendidus [Park 2012, Badur 2015]
- recombinant protein, purified by Ni-NTA Sepharose affinity chromatography; Vibrio sp. W13 [Zhu 2015]
- recombinant soluble and renatured His-tagged enzyme from Escherichia coli strain BL21(DE3); Saccharophagus sp. Myt-1 [Sakatoku 2013]
- recombinant soluble His-tagged wild-type and mutant enzymes from Escherichia coli strain BL21(DE3) Rosetta culture supernatant by nickel affinity chromatography and gel filtration; Saccharophagus degradans [Park 2014]
- using a SuperQ Toyopearl column and Butyl Toyopearl column; Agarivorans sp. [Coulson-Thomas 2008]

Renaturation:
- 6M urea collapses the circular dicroic spectral bands of the native enzyme caused by aromatic amino acids side chains and causes dissapearance of the enzyme activity, removal of the denaturant by dialysis restored the native-like spectrum and the activity, but some parts of the enzyme conformation are defective in the renaturation conditions; Corynebacterium sp. [Matsubara 1998a]
- enzyme is not thermotolerant, but can refold to its active form following an almost complete denaturation at approximately 60°C; Shewanella sp. YH1 [Yagi 2018]
- solubilization of enzyme from inclusion bodies by 8 M urea in Tris-HCl, pH 8.0; Saccharophagus sp. Myt-1 [Sakatoku 2013]

Enzyme: EC 4.2.2.11: guluronate-specific alginate lyase.

References:
[Nakagawa 1998] Nakagawa, A.; Ozaki, T.; Chubachi, K.; Hosoyama, T.; Okubo, T.; Iyobe, S.; Suzuki, T. An effective method for isolating alginate lyase-producing Bacillus sp. ATB-1015 strain and purification and characterization of the lyase (1998), J. Appl. Microbiol., 84, 328-335.
[Boyd 1977] Boyd, J.; Turvey, J.R. Isolation of poly-alpha-L-guluronate lyase from Klebsiella aerogenes (1977), Carbohydr. Res., 57, 163-171.
[Lange 1989] Lange, B.; Wingender, J.; Winkler, U.K. Isolation and characterization of an alginate lyase from Klebsiella aerogenes (1989), Arch. Microbiol., 152, 302-308.
[Hisano 1994] Hisano, T.; Nishimura, M.; Yamashita, T.; Imanaka, T.; Muramatsu, T.; Kimura, A.; Murata, K. A simple method for determination of substrate specificity of alginate lyases (1994), J. Ferment. Bioeng., 78, 182-184.
[Nibu 1995] Nibu, Y.; Satoh, T.; Nishi, Y.; Takeuchi, T.; Murata, K.; Kusakabe, I. Purification and characterization of extracellular alginate lyase from Enterobacter cloacae M-1 (1995), Biosci. Biotechnol. Biochem., 59, 632-637.
[Takeuchi 1997] Takeuchi, T.; Nibu, Y.; Murata, K.; Kusakabe, I. Purification and characterization of endo poly (alpha-L-guluronate) lyase in the enzyme system from Flavobacterium multivorum (1997), Food Sci. Technol. Int., 3, 22-26.
[Matsubara 1998a] Matsubara, Y.; Kawada, R.; Iwasaki, K.; Oda, T.; Muramatsu, T. Extracellular poly(alpha-L-guluronate)lyase from Corynebacterium sp.: purification, characteristics, and conformational properties (1998), J. Protein Chem., 17, 29-36.
[Ostgaard 1993] Ostgaard, K.; Knutsen, S.H.; Dyrset, N.; Aasen, I.M. Production and characterization of guluronate lyase from Klebsiella pneumoniae for applications in seaweed biotechnology (1993), Enzyme Microb. Technol., 15, 756-763.
[Wong 2000] Wong, T.Y.; Preston, L.A.; Schiller, N.L. Alginate lyase: review of major sources and enzyme characteristics, structure-function analysis, biological roles, and applications (2000), Annu. Rev. Microbiol., 54, 289-340.
[Iwamoto 2001] Iwamoto, Y.; Araki, R.; Iriyama, K.; Oda, T.; Fukuda, H.; Hayashida, S.; Muramatsu, T. Purification and characterization of bifunctional alginate lyase from Alteromonas sp. strain no. 272 and its action on saturated oligomeric substrates (2001), Biosci. Biotechnol. Biochem., 65, 133-142.
[Miyazaki 2001] Miyazaki, M.; Obata, J.; Iwamoto, Y.; Oda, T.; Muramatsu, T. Calcium-sensitive extracellular poly(alpha-L-guluronate) lyase from a marine bacterium Pseudomonas sp. strain F6: Purification and some properties (2001), Fish. Sci., 67, 956-964.
[Yamasaki 2005] Yamasaki, M.; Ogura, K.; Moriwaki, S.; Hashimoto, W.; Murata, K.; Mikami, B. Crystallization and preliminary X-ray analysis of alginate lyases A1-II and A1-II' from Sphingomonas sp. A1 (2005), Acta Crystallogr. Sect. F, 61, 288-290.
[Osawa 2005] Osawa, T.; Matsubara, Y.; Muramatsu, T.; Kimura, M.; Kakuta, Y. Crystal structure of the alginate (poly alpha-l-guluronate) lyase from Corynebacterium sp. at 1.2 A resolution (2005), J. Mol. Biol., 345, 1111-1118.
[Coulson-Thomas 2008] Coulson-Thomas, Y.M.; Coulson-Thomas, V.J.; Filippo, T.R.; Mortara, R.A.; da Silveira, R.B.; Nader, H.B.; Porcionatto, M.A. Adult bone marrow-derived mononuclear cells expressing chondroitinase AC transplanted into CNS injury sites promote local brain chondroitin sulphate degradation (2008), J. Neurosci. Methods, 171, 19-29.
[Matsushima 2010] Matsushima, R.; Danno, H.; Uchida, M.; Ishihara, K.; Suzuki, T.; Kaneniwa, M.; Ohtsubo, Y.; Nagata, Y.; Tsuda, M. Analysis of extracellular alginate lyase and its gene from a marine bacterial strain, Pseudoalteromonas atlantica AR06 (2010), Appl. Microbiol. Biotechnol., 86, 567-576.
[Ochiai 2010] Ochiai, A.; Yamasaki, M.; Mikami, B.; Hashimoto, W.; Murata, K. Crystal structure of exotype alginate lyase Atu3025 from Agrobacterium tumefaciens (2010), J. Biol. Chem., 285, 24519-24528.
[Uchimura 2010] Uchimura, K.; Miyazaki, M.; Nogi, Y.; Kobayashi, T.; Horikoshi, K. Cloning and sequencing of alginate lyase genes from deep-sea strains of Vibrio and Agarivorans and characterization of a new Vibrio enzyme (2010), Mar. Biotechnol., 12, 526-533.
[Inoue 2011] Inoue, A.; Mashino, C.; Kodama, T.; Ojima, T. Protoplast preparation from Laminaria japonica with recombinant alginate lyase and cellulase (2011), Mar. Biotechnol., 13, 256-263.
[Li 2011a] Li, L.; Jiang, X.; Guan, H.; Wang, P.; Guo, H. Three alginate lyases from marine bacterium Pseudomonas fluorescens HZJ216: Purification and characterization (2011), Appl. Biochem. Biotechnol., 164, 305-317.
[Li 2011b] Li, L.; Jiang, X.; Guan, H.; Wang, P. Preparation, purification and characterization of alginate oligosaccharides degraded by alginate lyase from Pseudomonas sp. HZJ 216 (2011), Carbohydr. Res., 346, 794-800.
[Tang 2011] Tang, J.; Zhou, Q.; Chu, H.; Nagata, S. Characterization of alginase and elicitor-active oligosaccharides from Gracilibacillus A7 in alleviating salt stress for Brassica campestris L (2011), J. Agric. Food Chem., 59, 7896-7901.
[Singh 2011] Singh, R.; Gupta, V.; Kumari, P.; Kumar, M.; Reddy, C.; Prasad, K.; Jha, B. Purification and partial characterization of an extracellular alginate lyase from Aspergillus oryzae isolated from brown seaweed (2011), J. Appl. Phycol., 23, 755-762.
[Park 2012] Park, H.; Kam, N.; Lee, E.; Kim, H. Cloning and characterization of a novel oligoalginate lyase from a newly isolated bacterium Sphingomonas sp. MJ-3 (2012), Mar. Biotechnol., 14, 189-202.
[Li 2011c] Li, J.; Dong, S.; Song, J.; Li, C.; Chen, X.; Xie, B.; Zhang, Y. Purification and characterization of a bifunctional alginate lyase from Pseudoalteromonas sp. SM0524 (2011), Mar. Drugs, 9, 109-123.
[Kim 2012a] Kim, H.T.; Chung, J.H.; Wang, D.; Lee, J.; Woo, H.C.; Choi, I.G.; Kim, K.H. Depolymerization of alginate into a monomeric sugar acid using Alg17C, an exo-oligoalginate lyase cloned from Saccharophagus degradans 2-40 (2012), Appl. Microbiol. Biotechnol., 93, 2233-2239.
[Lee 2012] Lee, S.I.; Choi, S.H.; Lee, E.Y.; Kim, H.S. Molecular cloning, purification, and characterization of a novel polyMG-specific alginate lyase responsible for alginate MG block degradation in Stenotrophomas maltophilia KJ-2 (2012), Appl. Microbiol. Biotechnol., 95, 1643-1653.
[Farrell 2012] Farrell, E.K.; Tipton, P.A. Functional characterization of AlgL, an alginate lyase from Pseudomonas aeruginosa (2012), Biochemistry, 51, 10259-10266.
[Kim 2012b] Kim, H.T.; Ko, H.J.; Kim, N.; Kim, D.; Lee, D.; Choi, I.G.; Woo, H.C.; Kim, M.D.; Kim, K.H. Characterization of a recombinant endo-type alginate lyase (Alg7D) from Saccharophagus degradans (2012), Biotechnol. Lett., 34, 1087-1092.
[Wang 2013] Wang, Y.; Guo, E.W.; Yu, W.G.; Han, F. Purification and characterization of a new alginate lyase from a marine bacterium Vibrio sp. (2013), Biotechnol. Lett., 35, 703-708.
[Kam 2011] Kam, N.; Park, Y.J.; Lee, E.Y.; Kim, H.S. Molecular identification of a polyM-specific alginate lyase from Pseudomonas sp. strain KS-408 for degradation of glycosidic linkages between two mannuronates or mannuronate and guluronate in alginate (2011), Can. J. Microbiol., 57, 1032-1041.
[Dou 2013] Dou, W.; Wei, D.; Li, H.; Li, H.; Rahman, M.M.; Shi, J.; Xu, Z.; Ma, Y. Purification and characterisation of a bifunctional alginate lyase from novel Isoptericola halotolerans CGMCC 5336 (2013), Carbohydr. Polym., 98, 1476-1482.
[SilChenko 2013] SilChenko, A.; Kusaikin, M.; Zakharenko, A.; Zvyagintseva, T. Isolation from the marine mollusk Lambis sp. and catalytic properties of an alginate lyase with rare substrate specificity (2013), Chem. Nat. Compd., 49, 215-218.
[Thomas 2013] Thomas, F.; Lundqvist, L.C.; Jam, M.; Jeudy, A.; Barbeyron, T.; Sandstroem, C.; Michel, G.; Czjzek, M. Comparative characterization of two marine alginate lyases from Zobellia galactanivorans reveals distinct modes of action and exquisite adaptation to their natural substrate (2013), J. Biol. Chem., 288, 23021-23037.
[Park 2014] Park, D.; Jagtap, S.; Nair, S.K. Structure of a PL17 family alginate lyase demonstrates functional similarities among exotype depolymerases (2014), J. Biol. Chem., 289, 8645-8655.
[Sim 2012] Sim, S.J.; Baik, K.S.; Park, S.C.; Choe, H.N.; Seong, C.N.; Shin, T.S.; Woo, H.C.; Cho, J.Y.; Kim, D. Characterization of alginate lyase gene using a metagenomic library constructed from the gut microflora of abalone (2012), J. Ind. Microbiol. Biotechnol., 39, 585-593.
[Huang 2013] Huang, L.; Zhou, J.; Li, X.; Peng, Q.; Lu, H.; Du, Y. Characterization of a new alginate lyase from newly isolated Flavobacterium sp. S20 (2013), J. Ind. Microbiol. Biotechnol., 40, 113-122.
[Sakatoku 2013] Sakatoku, A.; Tanaka, D.; Nakamura, S. Purification and characterization of an alkaliphilic alginate lyase AlgMytC from Saccharophagus sp. Myt-1 (2013), J. Microbiol. Biotechnol., 23, 872-877.
[Badur 2015] Badur, A.H.; Jagtap, S.S.; Yalamanchili, G.; Lee, J.K.; Zhao, H.; Rao, C.V. Alginate lyases from alginate-degrading Vibrio splendidus 12B01 are endolytic (2015), Appl. Environ. Microbiol., 81, 1865-1873 .
[Han 2016] Han, W.; Gu, J.; Cheng, Y.; Liu, H.; Li, Y.; Li, F. Novel alginate lyase (Aly5) from a polysaccharide-degrading marine bacterium, Flammeovirga sp. strain MY04 effects of module truncation on biochemical characteristics, alginate degradation patterns, and oligosaccharide-yielding properties (2016), Appl. Environ. Microbiol., 82, 364-374 .
[Cheng 2017] Cheng, Y.; Wang, D.; Gu, J.; Li, J.; Liu, H.; Li, F.; Han, W. Biochemical characteristics and variable alginate-degrading modes of a novel bifunctional endolytic alginate lyase (2017), Appl. Environ. Microbiol., 83, e01608 .
[Yagi 2016] Yagi, H.; Fujise, A.; Itabashi, N.; Ohshiro, T. Purification and characterization of a novel alginate lyase from the marine bacterium Cobetia sp. NAP1 isolated from brown algae (2016), Biosci. Biotechnol. Biochem., 80, 2338-2346 .
[Zhu 2017] Zhu, B.; Ni, F.; Sun, Y.; Yao, Z. Expression and characterization of a new heat-stable endo-type alginate lyase from deep-sea bacterium Flammeovirga sp. NJ-04 (2017), Extremophiles, 21, 1027-1036 .
[Yu 2018] Yu, Z.; Zhu, B.; Wang, W.; Tan, H.; Yin, H. Characterization of a new oligoalginate lyase from marine bacterium Vibrio sp. (2018), Int. J. Biol. Macromol., 112, 937-942 .
[Zhu 2018a] Zhu, B.; Ni, F.; Ning, L.; Sun, Y.; Yao, Z. Cloning and characterization of a new pH-stable alginate lyase with high salt tolerance from marine Vibrio sp. NJ-04 (2018), Int. J. Biol. Macromol., 115, 1063-1070 .
[Zhu 2015] Zhu, B.; Tan, H.; Qin, Y.; Xu, Q.; Du, Y.; Yin, H. Characterization of a new endo-type alginate lyase from Vibrio sp. W13 (2015), Int. J. Biol. Macromol., 75, 330-337 .
[Yagi 2018] Yagi, H.; Fujise, A.; Itabashi, N.; Ohshiro, T. Characterization of a novel endo-type alginate lyase derived from Shewanella sp. YH1 (2018), J. Biochem., 163, 341-350 .
[Zhu 2018b] Zhu, B.; Ning, L.; Jiang, Y.; Ge, L. Biochemical characterization and degradation pattern of a novel endo-type bifunctional alginate lyase AlyA from marine bacterium Isoptericola halotolerans (2018), Mar. Drugs, 16, 258 .
[Zhu 2016] Zhu, Y.; Wu, L.; Chen, Y.; Ni, H.; Xiao, A.; Cai, H. Characterization of an extracellular biofunctional alginate lyase from marine Microbulbifer sp. ALW1 and antioxidant activity of enzymatic hydrolysates (2016), Microbiol. Res., 182, 49-58 .
[Pei 2019] Pei, X.; Chang, Y.; Shen, J. Cloning, expression and characterization of an endo-acting bifunctional alginate lyase of marine bacterium Wenyingzhuangia fucanilytica (2019), Protein Expr. Purif., 154, 44-51 .
[Manns 2016] Manns, D.; Nyffenegger, C.; Saake, B.; Meyer, A. Impact of different alginate lyases on combined cellulase-lyase saccharification of brown seaweed (2016), RSC Adv., 6, 45392-45401 .
[Sim 2017] Sim, P.; Furusawa, G.; Teh, A. Functional and structural studies of a multidomain alginate lyase from Persicobacter sp. CCB-QB2 (2017), Sci. Rep., 7, 13656 .
[Zhu 2019] Zhu, B.; Ni, F.; Sun, Y.; Ning, L.; Yao, Z. Elucidation of degrading pattern and substrate recognition of a novel bifunctional alginate lyase from Flammeovirga sp. NJ-04 and its use for preparation alginate oligosaccharides (2019), Biotechnol. Biofuels, 12, 13.